RHEA:36919: (17Z,20Z,23Z,26Z)-dotriacontatetraenoyl-CoA + malonyl-CoA + H(+) = 3-oxo-(19Z,22Z,25Z,28Z)-tetratriacontatetraenoyl-CoA + CO2 + CoA

Left side:
- (17Z,20Z,23Z,26Z)-dotriacontatetraenoyl-CoA [(17Z,20Z,23Z,26Z)-dotriacontatetraenoyl-CoA(4−)]: CHEBI:74289; formula C53H86N7O17P3S, charge -4; SMILES CCCCC/C=C\C/C=C\C/C=C\C/C=C\CCCCCCCCCCCCCCCC(=O)SCCNC(=O)CCNC(=O)[C@H](O)C(C)(C)COP(=O)([O-])OP(=O)([O-])OC[C@H]1O[C@@H](n2cnc3c(N)ncnc32)[C@H](O)[C@@H]1OP(=O)([O-])[O-]
- malonyl-CoA [malonyl-CoA(5−)]: CHEBI:57384; formula C24H33N7O19P3S, charge -5; SMILES CC(C)(COP(=O)([O-])OP(=O)([O-])OC[C@H]1O[C@@H](n2cnc3c(N)ncnc32)[C@H](O)[C@@H]1OP(=O)([O-])[O-])[C@@H](O)C(=O)NCCC(=O)NCCSC(=O)CC(=O)[O-]
- H(+) [hydron]: CHEBI:15378; formula H, charge 1; SMILES [H+]
Right side:
- 3-oxo-(19Z,22Z,25Z,28Z)-tetratriacontatetraenoyl-CoA [(19Z,22Z,25Z,28Z)-3-oxotetratriacontatetraenoyl-CoA(4−)]: CHEBI:74290; formula C55H88N7O18P3S, charge -4; SMILES CCCCC/C=C\C/C=C\C/C=C\C/C=C\CCCCCCCCCCCCCCCC(=O)CC(=O)SCCNC(=O)CCNC(=O)[C@H](O)C(C)(C)COP(=O)([O-])OP(=O)([O-])OC[C@H]1O[C@@H](n2cnc3c(N)ncnc32)[C@H](O)[C@@H]1OP(=O)([O-])[O-]
- CO2 [carbon dioxide]: CHEBI:16526; formula CO2, charge 0; SMILES O=C=O
- CoA [coenzyme A(4−)]: CHEBI:57287; formula C21H32N7O16P3S, charge -4; SMILES CC(C)(COP(=O)([O-])OP(=O)([O-])OC[C@H]1O[C@@H](n2cnc3c(N)ncnc32)[C@H](O)[C@@H]1OP(=O)([O-])[O-])[C@@H](O)C(=O)NCCC(=O)NCCS
Reaction SMILES (left to right): CCCCC/C=C\C/C=C\C/C=C\C/C=C\CCCCCCCCCCCCCCCC(=O)SCCNC(=O)CCNC(=O)[C@H](O)C(C)(C)COP(=O)([O-])OP(=O)([O-])OC[C@H]1O[C@@H](N2C=NC3=C2N=CN=C3N)[C@H](O)[C@@H]1OP(=O)([O-])[O-].CC(C)(COP(=O)([O-])OP(=O)([O-])OC[C@H]1O[C@@H](N2C=NC3=C2N=CN=C3N)[C@H](O)[C@@H]1OP(=O)([O-])[O-])[C@@H](O)C(=O)NCCC(=O)NCCSC(=O)CC(=O)[O-].[H+]>>CCCCC/C=C\C/C=C\C/C=C\C/C=C\CCCCCCCCCCCCCCCC(=O)CC(=O)SCCNC(=O)CCNC(=O)[C@H](O)C(C)(C)COP(=O)([O-])OP(=O)([O-])OC[C@H]1O[C@@H](N2C=NC3=C2N=CN=C3N)[C@H](O)[C@@H]1OP(=O)([O-])[O-].O=C=O.CC(C)(COP(=O)([O-])OP(=O)([O-])OC[C@H]1O[C@@H](N2C=NC3=C2N=CN=C3N)[C@H](O)[C@@H]1OP(=O)([O-])[O-])[C@@H](O)C(=O)NCCC(=O)NCCS
Status: approved, chemically balanced.
Gene Ontology function: GO:0009922 fatty acid elongase activity
Specific form of: a very-long-chain acyl-CoA + malonyl-CoA + H(+) = a very-long-chain 3-oxoacyl-CoA + CO2 + CoA (RHEA:32727)

Enzymes curated in Swiss-Prot (4 proteins, 4 organisms):
- Homo sapiens (Human): ELOVL4, Very long chain fatty acid elongase 4 (Q9GZR5; physiological direction left-to-right; by similarity)
- Macaca fascicularis (Crab-eating macaque) (Cynomolgus monkey): ELOVL4, Very long chain fatty acid elongase 4 (Q95K73; physiological direction left-to-right; by similarity)
- Macaca mulatta (Rhesus macaque): ELOVL4, Very long chain fatty acid elongase 4 (Q3S8M4; physiological direction left-to-right; by similarity)
- Mus musculus (Mouse): Elovl4, Very long chain fatty acid elongase 4 (Q9EQC4; physiological direction left-to-right; curator inference; PMID:22158834)

Literature: PMID:22158834
